HHV1-US3 inhibition of host TCR signaling via LAT (Human-Herpesvirus)
GO-CAM causal activity model. Organism: Homo sapiens, Human alphaherpesvirus 1 strain 17.
Gene products: LAT, TRAF6, US3, ZAP70

Activities:
1. protein sequestering activity, enabled by US3 [PMID 25907557]
   input: LAT [PMID 25907557]
   occurs in: host cell cytoplasm (part of T cell) [PMID 25907557]
   part of: symbiont-mediated suppression of host T-cell mediated immune response [PMID 25907557]
   directly negatively regulates (-) step 3 (LAT signaling receptor complex adaptor activity) [PMID 25907557]

2. protein tyrosine kinase activity, enabled by ZAP70 [PMID 15292186]
   input: LAT [PMID 9489702]
   occurs in: cytoplasm (part of T cell) [PMID 12359715]
   part of: T cell receptor signaling pathway [PMID 9489702]
   directly positively regulates (+) step 3 (LAT signaling receptor complex adaptor activity) [PMID 15292186]

3. signaling receptor complex adaptor activity, enabled by LAT [PMID 9489702]
   occurs in: plasma membrane (part of T cell) [PMID 9729044]
   part of: T cell receptor signaling pathway [PMID 25907557]
   directly positively regulates (+) step 4 (TRAF6 ubiquitin protein ligase activity) [PMID 25907557]

4. ubiquitin protein ligase activity, enabled by TRAF6 [PMID 23514740]
   input: LAT [PMID 23514740]
   occurs in: cytoplasm (part of T cell) [PMID 22851693]
   part of: T cell receptor signaling pathway [PMID 23514740]